A KEGG ortholog group

[Functional classification]
  KEGG Orthology (KO) > Brite Hierarchies > Protein families: genetic information processing > Chromosome and associated proteins
  Chromosome and associated proteins > Eukaryotic type > Centrosome formation proteins > Other centrosome associated proteins

The ortholog described above: coiled-coil domain-containing protein 102
KEGG ortholog K16759
Symbol: CCDC102

[Genes in model organisms]
  Homo sapiens (human): CCDC102B, CCDC102A
  Mus musculus (house mouse): Ccdc102a
  Drosophila melanogaster (fruit fly): CG31638
  Rattus norvegicus (rat): Ccdc102a
  Danio rerio (zebrafish): ccdc102a

[References]
  Lin HJ et al. Novel susceptibility genes associated with diabetic cataract in a Taiwanese population. Ophthalmic Genet 34:35-42 (2013) PMID:23137000
  Xia Y et al. CCDC102B functions in centrosome linker assembly and centrosome cohesion. J Cell Sci 131:jcs222901 (2018) PMID:30404835
